Malonyl-CoA + Palmitoyl-CoA <=> 3-Oxostearoyl-CoA + CoA + CO2
KEGG reaction R07758

Equation:
Malonyl-CoA + Palmitoyl-CoA <=> 3-Oxostearoyl-CoA + CoA + CO2

Compounds:
CoA (C00010, C21H36N7O16P3S)
CO2 (C00011, CO2)
Malonyl-CoA (C00083, C24H38N7O19P3S)
Palmitoyl-CoA (C00154, C37H66N7O17P3S)
3-Oxostearoyl-CoA (C16216, C39H68N7O18P3S)

Substrate-product pairs:
CoA / Palmitoyl-CoA (RC00004)
Palmitoyl-CoA / 3-Oxostearoyl-CoA (RC02728)

Pathways:
Biosynthesis of unsaturated fatty acids (map01040)
Fatty acid metabolism (map01212)

Enzymes:
very-long-chain 3-oxoacyl-CoA synthase (EC 2.3.1.199)

Orthologs:
elongation of very long chain fatty acids protein 6 (ELOVL6, K10203): human ELOVL6
fatty acid elongase 2 (ELO2, K10245): budding yeast ELO2, ELO1
fatty acid elongase 3 (ELO3, K10246): budding yeast ELO3
